Regulon: SgaR regulon
Organism: Klebsiella pneumoniae subsp. pneumoniae MGH 78578
Source: RegPrecise 3
Regulator type: Transcription factor
Regulation mode: repressor
Size: 4 genes in 2 operons
Method: comparative genomics reconstruction; positions are relative to the first gene's start codon
Biological process: Ascorbate utilization
Effector: Ascorbate-6-phosphate
Regulator family: LacI
Regulator locus tag: KPN_01748
Regulog: SgaR - Enterobacteriales

Regulated operons:
- sgaA-sgaB-sgaT. Site: CTTTGTTAGCGCTAACTTTG at -90 (score 5.4). Genes: sgaA (KPN_01747): Ascorbate-specific PTS system, EIIA component (EC 2.7.1.-); sgaB (KPN_01746): Ascorbate-specific PTS system, EIIB component (EC 2.7.1.69); sgaT (KPN_01745): Ascorbate-specific PTS system, EIIC component.
- sgaR. Site: CAAAGTTAGCGCTAACAAAG at -138 (score 5.4). Genes: sgaR (KPN_01748): Ascorbate utilization transcriptional regulator SgaR, LacI family.
